Regulon: FapR regulon
Organism: Paenibacillus sp. JDR-2
Source: RegPrecise 3
Regulator type: Transcription factor
Regulation mode: repressor
Size: 10 genes in 3 operons
Method: comparative genomics reconstruction; positions are relative to the first gene's start codon
Biological process: Fatty acid biosynthesis
Effector: Malonyl-CoA
Regulator family: FapR
Regulator locus tag: Pjdr2_3495
Regulog: FapR - Bacillales

Regulated operons:
- fabHB. Site: GTATTAGTACCAGGTA at -56 (score 4.7). Genes: fabHB (Pjdr2_1440): 3-oxoacyl-[acyl-carrier-protein] synthase III (EC 2.3.1.41).
- fapR-plsX-fabHA-fabD-fabG-acpA-fabF-rnc. Site: TATTTAGTACCAGGTT at -91 (score 4.6). Genes: fapR (Pjdr2_3495): Transcriptional regulator of fatty acid biosynthesis; plsX (Pjdr2_3494): Fatty acid/phospholipid synthesis protein; fabHA (Pjdr2_3493): 3-oxoacyl-[acyl-carrier-protein] synthase, KASIII (EC 2.3.1.41); fabD (Pjdr2_3492): Malonyl CoA-acyl carrier protein transacylase (EC 2.3.1.39); fabG (Pjdr2_3491): 3-oxoacyl-[acyl-carrier protein] reductase (EC 1.1.1.100); acpA (Pjdr2_3490): Acyl carrier protein; fabF (Pjdr2_3489): 3-oxoacyl-[acyl-carrier-protein] synthase, KASII (EC 2.3.1.41); rnc (Pjdr2_3488): DsRNA-specific ribonuclease.
- Pjdr2_4960. Site: TATCAGGTACTAATTC at -118 (score 4.5). Genes: Pjdr2_4960: 3-oxoacyl-[acyl-carrier-protein] synthase, KASII (EC 2.3.1.41).
